Pharyngeal arch artery formation enabled by pbx4 Drer
Organism: Danio rerio
Type: Gene Ontology causal activity model

Activities:
1. activity of pbx4 [PMID 32094112]
   is causally upstream of or within ventricular cardiac muscle cell development [PMID 32094112]

Gene products: pbx4